L-arginine biosynthesis in Methanothermobacter thermautotrophicus (strain ATCC 29096 / DSM 1053 / JCM 10044 / NBRC 100330 / Delta H) (Methanobacterium thermoautotrophicum)

Class: Amino-acid biosynthesis

Sub-pathway: L-ornithine and N-acetyl-L-glutamate from L-glutamate and N(2)-acetyl-L-ornithine (cyclic)
Step 1 of 1: Glutamate N-acetyltransferase, gene argJ (MTH_182), UniProt O26284, EC 2.3.1.35
  N(2)-acetyl-L-ornithine + L-glutamate = N-acetyl-L-glutamate + L-ornithine [RHEA:15349]
  Location: Cytoplasm
  Evidence for the pathway: by sequence model

Sub-pathway: N(2)-acetyl-L-ornithine from L-glutamate
Step 2 of 4: Acetylglutamate kinase, gene argB (MTH_183), UniProt O26285, EC 2.7.2.8
  N-acetyl-L-glutamate + ATP = N-acetyl-L-glutamyl 5-phosphate + ADP [RHEA:14629]
  Location: Cytoplasm
  Function: Catalyzes the ATP-dependent phosphorylation of N-acetyl-L-glutamate.
  Evidence for the pathway: by sequence model
Step 3 of 4: N-acetyl-gamma-glutamyl-phosphate reductase, gene argC (MTH_846), UniProt O26934, EC 1.2.1.38
  N-acetyl-L-glutamate 5-semialdehyde + phosphate + NADP(+) = N-acetyl-L-glutamyl 5-phosphate + NADPH + H(+) [RHEA:21588]
  Location: Cytoplasm
  Function: Catalyzes the NADPH-dependent reduction of N-acetyl-5-glutamyl phosphate to yield N-acetyl-L-glutamate 5-semialdehyde.
  Evidence for the pathway: by sequence model
Step 4 of 4: Acetylornithine aminotransferase, gene argD (MTH_1337), UniProt O27392, EC 2.6.1.11
  N(2)-acetyl-L-ornithine + 2-oxoglutarate = N-acetyl-L-glutamate 5-semialdehyde + L-glutamate [RHEA:18049]
  Cofactors: pyridoxal 5'-phosphate
  Location: Cytoplasm
  Evidence for the pathway: by sequence model

Sub-pathway: carbamoyl phosphate from bicarbonate
Step 1 of 1: Carbamoyl phosphate synthase small chain, gene carA (MTH_998), UniProt O27079, EC 6.3.5.5
  hydrogencarbonate + L-glutamine + 2 ATP + H2O = carbamoyl phosphate + L-glutamate + 2 ADP + phosphate + 2 H(+) [RHEA:18633]
  L-glutamine + H2O = L-glutamate + NH4(+) [RHEA:15889]
  Function: Small subunit of the glutamine-dependent carbamoyl phosphate synthetase (CPSase). CPSase catalyzes the formation of carbamoyl phosphate from the ammonia moiety of glutamine, carbonate, and phosphate donated by ATP, constituting the first step of 2 biosynthetic pathways, one leading to arginine and/or urea and the other to pyrimidine nucleotides. The small subunit (glutamine amidotransferase) binds and cleaves glutamine to supply the large subunit with the substrate ammonia.
  Evidence for the pathway: by sequence model
Step 1 of 1: Carbamoyl phosphate synthase large chain, gene carB (MTH_996/MTH_997), UniProt O27077, EC 6.3.4.16, 6.3.5.5
  hydrogencarbonate + L-glutamine + 2 ATP + H2O = carbamoyl phosphate + L-glutamate + 2 ADP + phosphate + 2 H(+) [RHEA:18633]
  hydrogencarbonate + NH4(+) + 2 ATP = carbamoyl phosphate + 2 ADP + phosphate + 2 H(+) [RHEA:18029]
  Cofactors: Mg(2+), Mn(2+)
  Function: Large subunit of the glutamine-dependent carbamoyl phosphate synthetase (CPSase). CPSase catalyzes the formation of carbamoyl phosphate from the ammonia moiety of glutamine, carbonate, and phosphate donated by ATP, constituting the first step of 2 biosynthetic pathways, one leading to arginine and/or urea and the other to pyrimidine nucleotides. The large subunit (synthetase) binds the substrates ammonia (free or transferred from glutamine from the small subunit), hydrogencarbonate and ATP and carries out an ATP-coupled ligase reaction, activating hydrogencarbonate by forming carboxy phosphate which reacts with ammonia to form carbamoyl phosphate.
  Evidence for the pathway: by sequence model

Sub-pathway: L-arginine from L-ornithine and carbamoyl phosphate
Step 1 of 3: Ornithine carbamoyltransferase, gene argF (MTH_1446), UniProt O27495, EC 2.1.3.3
  carbamoyl phosphate + L-ornithine = L-citrulline + phosphate + H(+) [RHEA:19513]
  Location: Cytoplasm
  Function: Reversibly catalyzes the transfer of the carbamoyl group from carbamoyl phosphate (CP) to the N(epsilon) atom of ornithine (ORN) to produce L-citrulline.
Step 2 of 3: Argininosuccinate synthase, gene argG (MTH_1254), UniProt O27322, EC 6.3.4.5
  L-citrulline + L-aspartate + ATP = 2-(N(omega)-L-arginino)succinate + AMP + diphosphate + H(+) [RHEA:10932]
  Location: Cytoplasm
  Evidence for the pathway: by sequence model
Step 3 of 3: Argininosuccinate lyase, gene argH (MTH_269), UniProt O26369, EC 4.3.2.1
  2-(N(omega)-L-arginino)succinate = fumarate + L-arginine [RHEA:24020]
  Location: Cytoplasm
  Evidence for the pathway: by sequence model
